Caption: HDAC regulators control SCNA expression of either monomeric or tetrameric alpha-synuclein (aS). Monomeric aS is prone to fibrillar confirmational change. Tetrameric aS is protected from confirmational change by the chaperone protein, Hsp70. c-abl mediated phosphorylation on non-Hsp70-chaperoned tetrameric aS drivers fibrillar confirmational change of tetrameric aS. Arginylation of aS inhibits fibrillar confirmational change. Fibrillar aS aggregates to form lewy bodies. Lysosomal degradation is an important mechanism of lewy body eradication. Blue = protective pathway; Red = pathological pathway
Paper: The Search for Disease Modification in Parkinson’s Disease—A Review of the Literature. Daniel Barber, et al. Life (Basel). 2025 Aug;15(8). PMC12387364, F3
Pathway figure: HDAC regulators control SCNA expression of either monomeric or tetrameric alpha-synuclein (aS)
